NSL1 (NSL1, MIND kinetochore complex component, homolog (S. cerevisiae))
Signalling relations curated in SPIKE. Organism: Homo sapiens.

Upstream: ATM regulates (effect not stated) NSL1 by phosphorylation [Matsuoka 2007, PMID 17525332]